MNXR102044: Nucleoside triphosphatase dGTP

Reaction: H(+) + dGDP + phosphate = dGTP + H2O
Mass and charge balanced.
EC numbers: 3.6.1; 3.6.1.15 (nucleoside-triphosphate phosphatase)

The same reaction in each source database:
- BiGG NTP4 (Nucleoside triphosphatase dGTP): DGDP C10H12N5O10P2 + H+ + Phosphate = DGTP C10H12N5O13P3 + H2O H2O
- MetaCyc RXN-14217: dGTP + H2O => dGDP + phosphate + H+
- Rhea 64936: dGTP + H2O = dGDP + phosphate + H(+)
- SABIO-RK 7304: H2O + dGTP = Phosphate + dGDP
- ModelSEED rxn09516 (nucleoside triphosphate phosphohydrolase; NUCLEOSIDE-TRIPHOSPHATASE-RXN.c.metaexp.DGDP_DGTP; nucleoside 5-triphosphatase; nucleoside-5-triphosphate phosphohydrolase; nucleoside-triphosphatase; nucleoside-triphosphatase (dGTP); unspecific diphosphate phosphohydrolase): H2O + dGTP = Phosphate + H+ + dGDP
- ModelSEED rxn38187 (NUCLEOSIDE-TRIPHOSPHATASE-RXN.d.maizeexp.DGDP_DGTP; nucleoside 5-triphosphatase; nucleoside triphosphate phosphohydrolase; nucleoside-5-triphosphate phosphohydrolase; nucleoside-triphosphatase; nucleoside-triphosphatase (dGTP); unspecific diphosphate phosphohydrolase): H2O + dGTP = Phosphate + H+ + dGDP
- ModelSEED rxn38195 (NUCLEOSIDE-TRIPHOSPHATASE-RXN.e.maizeexp.DGDP_DGTP; nucleoside 5-triphosphatase; nucleoside triphosphate phosphohydrolase; nucleoside-5-triphosphate phosphohydrolase; nucleoside-triphosphatase; nucleoside-triphosphatase (dGTP); unspecific diphosphate phosphohydrolase): H2O + dGTP = Phosphate + H+ + dGDP
- ModelSEED rxn38203 (NUCLEOSIDE-TRIPHOSPHATASE-RXN.m.maizeexp.DGDP_DGTP; nucleoside 5-triphosphatase; nucleoside triphosphate phosphohydrolase; nucleoside-5-triphosphate phosphohydrolase; nucleoside-triphosphatase; nucleoside-triphosphatase (dGTP); unspecific diphosphate phosphohydrolase): H2O + dGTP = Phosphate + H+ + dGDP
- ModelSEED rxn38211 (NUCLEOSIDE-TRIPHOSPHATASE-RXN.n.maizeexp.DGDP_DGTP; nucleoside 5-triphosphatase; nucleoside triphosphate phosphohydrolase; nucleoside-5-triphosphate phosphohydrolase; nucleoside-triphosphatase; nucleoside-triphosphatase (dGTP); unspecific diphosphate phosphohydrolase): H2O + dGTP = Phosphate + H+ + dGDP
- ModelSEED rxn38219 (NUCLEOSIDE-TRIPHOSPHATASE-RXN.r.maizeexp.DGDP_DGTP; nucleoside 5-triphosphatase; nucleoside triphosphate phosphohydrolase; nucleoside-5-triphosphate phosphohydrolase; nucleoside-triphosphatase; nucleoside-triphosphatase (dGTP); unspecific diphosphate phosphohydrolase): H2O + dGTP = Phosphate + H+ + dGDP
- ModelSEED rxn38227 (NUCLEOSIDE-TRIPHOSPHATASE-RXN.w.maizeexp.DGDP_DGTP; nucleoside 5-triphosphatase; nucleoside triphosphate phosphohydrolase; nucleoside-5-triphosphate phosphohydrolase; nucleoside-triphosphatase; nucleoside-triphosphatase (dGTP); unspecific diphosphate phosphohydrolase): H2O + dGTP = Phosphate + H+ + dGDP
- ModelSEED rxn38237 (NUCLEOSIDE-TRIPHOSPHATASE-RXN.x.maizeexp.DGDP_DGTP; nucleoside 5-triphosphatase; nucleoside triphosphate phosphohydrolase; nucleoside-5-triphosphate phosphohydrolase; nucleoside-triphosphatase; nucleoside-triphosphatase (dGTP); unspecific diphosphate phosphohydrolase): H2O + dGTP = Phosphate + H+ + dGDP
